(-)-(1R,2S)-ephedrine:NAD+ 1-oxoreductase
KEGG reaction R12560

[Equation]
Ephedrine + NAD+ <=> (S)-2-Methylamino-1-phenylpropan-1-one + NADH + H+

[Compounds]
NAD+ (C00003, C21H28N7O14P2)
NADH (C00004, C21H29N7O14P2)
H+ (C00080, H)
Ephedrine (C01575, C10H15NO)
(S)-2-Methylamino-1-phenylpropan-1-one (C22263, C10H13NO)

[Substrate-product pairs]
Ephedrine / (S)-2-Methylamino-1-phenylpropan-1-one (RC01681)

[Enzymes]
(1R,2S)-ephedrine 1-dehydrogenase (EC 1.1.1.423)

[Cross-references]
RHEA: 62403
